Glycolysis in Burkholderia mallei (strain NCTC 10229)

Class: Carbohydrate degradation

Sub-pathway: D-glyceraldehyde 3-phosphate and glycerone phosphate from D-glucose
Step 2 of 4: Glucose-6-phosphate isomerase, gene pgi (BMA10229_A3363), UniProt A2SBH6, EC 5.3.1.9
  alpha-D-glucose 6-phosphate = beta-D-fructose 6-phosphate [RHEA:11816]
  Location: Cytoplasm
  Function: Catalyzes the reversible isomerization of glucose-6-phosphate to fructose-6-phosphate.
  Evidence for the pathway: by sequence model

Sub-pathway: pyruvate from D-glyceraldehyde 3-phosphate
Step 3 of 5: 2,3-bisphosphoglycerate-dependent phosphoglycerate mutase, gene gpmA (BMA10229_A1411), UniProt A2S625, EC 5.4.2.11
  (2R)-2-phosphoglycerate = (2R)-3-phosphoglycerate [RHEA:15901]
  Evidence for the pathway: by sequence model
Step 4 of 5: Enolase, gene eno (BMA10229_A3125), UniProt A2SAU7, EC 4.2.1.11
  (2R)-2-phosphoglycerate = phosphoenolpyruvate + H2O [RHEA:10164]
  Cofactors: Mg(2+)
  Location: Cytoplasm. Secreted. Cell surface
  Evidence for the pathway: by sequence model
